Complement factor D (CFD, UniProt P00746)

Organism: Homo sapiens
EC: 3.4.21.46

Regulation:
Complement factor D activates (+) Complement factor B
Complement factor D activates (+) [Complement factor B-b:Complement C3b]

Function:
Factor D cleaves factor B when the latter is complexed with factor C3b, activating the C3bbb complex, which then becomes the C3 convertase of the alternate pathway. Its function is homologous to that of C1s in the classical pathway.